Data on one enzyme class from the literature (BRENDA) (part 3 of 5)
Reaction: An acetic ester + H2O = an alcohol + acetate

Ki:
- 12 mM for dimethylarsinic acid (recombinant enzyme, pH 6.4); Rhodococcus sp. [Zhu 2003]

KM:
- 0.0067 mM for p-nitrophenyl acetate; Nocardia sp. [Eubanks 1974]
- 0.015 mM for tributyrin (mutant enzyme R48S, in 20 mM phosphate buffer (pH 7.1), at 30°C); Escherichia coli [Kobayashi 2010]
- 0.018 mM for tributyrin (mutant enzyme R48A, in 20 mM phosphate buffer (pH 7.1), at 30°C); Escherichia coli [Kobayashi 2010]
- 0.023 mM for p-nitrophenyl acetate; Aspergillus niger [Linden 1994]
- 0.047 mM for tributyrin (mutant enzyme R48K, in 20 mM phosphate buffer (pH 7.1), at 30°C); Escherichia coli [Kobayashi 2010]
- 0.052 mM for tributyrin (wild type enzyme, in 20 mM phosphate buffer (pH 7.1), at 30°C); Escherichia coli [Kobayashi 2010]
- 0.056 mM for acetylxylan; Rhodotorula mucilaginosa [Lee 1987]
- 0.057 mM for 4-nitrophenyl butyrate (mutant enzyme L209F, in 20 mM phosphate buffer, at pH 7.1 and 30°C); Escherichia coli [Kobayashi 2012]
- 0.06 mM for 2-benzylcyclohex-1-en-1-yl acetate (isoenzyme Est II, pH 7.0, 35°C); Marchantia polymorpha [Shimoda 2004]
- 0.069 mM for 4-nitrophenyl butyrate (mutant enzyme L97F/L209F, in 20 mM phosphate buffer, at pH 7.1 and 30°C); Escherichia coli [Kobayashi 2012]
- 0.07 mM for (R)-1,2-O-isopropylidene glycol acetate (EST1, after preparative electrophoresis); Kluyveromyces marxianus [Monti 2008]
- 0.07 mM for phenyl acetate (recombinant enzyme, pH 6.4); Rhodococcus sp. [Zhu 2003]
- 0.073 mM for tributyrin (mutant enzyme R48E, in 20 mM phosphate buffer (pH 7.1), at 30°C); Escherichia coli [Kobayashi 2010]
- 0.09 mM for 2-methylcyclohex-1-en-1-yl acetate (isoenzyme Est I, pH 7.0, 35°C); Marchantia polymorpha [Shimoda 2004]
- 0.11 mM for 2-ethylcyclohex-1-en-1-yl acetate (isoenzyme Est I, pH 7.0, 35°C); Marchantia polymorpha [Shimoda 2004]
- 0.13 mM for 4-nitrophenyl butyrate (mutant enzyme R48E, in 20 mM phosphate buffer (pH 7.1), at 30°C); Escherichia coli [Kobayashi 2010]
- 0.137 mM for 4-nitrophenyl propionate (in 50 mM citrate-phosphate (pH 6) at 70°C); Thermotoga maritima [Levisson 2012]
- 0.14 mM for 4-nitrophenyl butyrate (mutant enzyme R48K, in 20 mM phosphate buffer (pH 7.1), at 30°C); Escherichia coli [Kobayashi 2010]
- 0.15 mM for methylumbelliferone acetate; Trypanosoma brucei [Steiger 1980]
- 0.16 mM for 4-nitrophenyl butyrate (wild type enzyme, in 20 mM phosphate buffer (pH 7.1), at 30°C); Escherichia coli [Kobayashi 2010]
- 0.17 mM for 4-nitrophenyl butyrate (wild type enzyme, in 20 mM phosphate buffer, at pH 7.1 and 30°C); Escherichia coli [Kobayashi 2012]
- 0.18 mM for 4-nitrophenyl butyrate (mutant enzyme R48A, in 20 mM phosphate buffer (pH 7.1), at 30°C); Escherichia coli [Kobayashi 2010]
- 0.185 mM for 4-nitrophenyl acetate (in 50 mM citrate-phosphate (pH 6) at 70°C); Thermotoga maritima [Levisson 2012]
- 0.19 mM for 4-nitrophenyl butyrate (mutant enzyme R48S, in 20 mM phosphate buffer (pH 7.1), at 30°C); Escherichia coli [Kobayashi 2010]
- 0.23 mM for 4-nitrophenyl acetate (30°C, pH 5.8); Trichoderma reesei [Li 2008]
- 0.23 mM for 4-nitrophenyl acetate (purified recombinant enzyme, 30°C, pH 5.8); Trichoderma reesei [Li 2008]
- 0.245 mM for 4-nitrophenyl hexanoate (pH 7.1, 65°C, recombinant wild-type enzyme); Escherichia coli [Farias 2007]
- 0.26 mM for 4-nitrophenyl butyrate (mutant enzyme L97F, in 20 mM phosphate buffer, at pH 7.1 and 30°C); Escherichia coli [Kobayashi 2012]
- 0.285 mM for 4-nitrophenyl acetate (at pH 8.0 and 20°C); Pseudomonas putida [Millar 2017]
- 0.3 mM for 2-n-pentylcyclohex-1-en-1-yl acetate (isoenzyme Est II, pH 7.0, 35°C); Marchantia polymorpha [Shimoda 2004]
- 0.355 mM for 4-nitrophenyl hexanoate (pH 7.1, 65°C, recombinant mutant T74A); Escherichia coli [Farias 2007]
- 0.36 mM for ethyl acetate; Nocardia sp. [Eubanks 1974]
- 0.43 mM for p-nitrophenyl acetate (pH 6.5); Streptomyces sp. [Chungool 2008]
- 0.5 mM for 6-acetylmorphine (recombinant enzyme, pH 8.0); Rhodococcus sp. [Zhu 2003]
- 0.54 mM for 2-n-propylcyclohex-1-en-1-yl acetate (isoenzyme Est I, pH 7.0, 35°C); Marchantia polymorpha [Shimoda 2004]
- 0.72 mM for 2-n-pentylcyclohex-1-en-1-yl acetate (isoenzyme Est I, pH 7.0, 35°C); Marchantia polymorpha [Shimoda 2004]
- 0.75 mM for 4-nitrophenyl-butanoate (pH 7.1, 25°C, recombinant wild-type enzyme); Escherichia coli [Farias 2007]
- 0.84 mM for 4-nitrophenyl acetate (at pH 7.0 and 39°C); Escherichia coli [Wu 2018]
- 0.9 mM for p-nitrophenyl acetate; Orpinomyces sp. [Blum 1999]
- 0.97 mM for 2-benzylcyclohex-1-en-1-yl acetate (isoenzyme Est I, pH 7.0, 35°C); Marchantia polymorpha [Shimoda 2004]
- 1.1 mM for 4-nitrophenyl acetate (wild type enzyme, at pH 5.5 and 50°C); Talaromyces pinophilus [Watanabe 2015]
- 1.24 mM for 4-O-acetyl 4-nitrophenyl beta-D-xylopyranoside (isozyme CE2B, in 0.1 M sodium phosphate buffer, pH 6.0, at 40°C); Cellvibrio japonicus [Topakas 2010]
- 1.4 mM for 4-nitrophenyl acetate (mutant enzyme D179A, at pH 5.5 and 50°C); Talaromyces pinophilus [Watanabe 2015]
- 1.5 mM for 4-nitrophenyl-butanoate (pH 7.1, 65°C, recombinant wild-type enzyme); Escherichia coli [Farias 2007]
- 1.54 mM for 1-naphthol acetate; Bacillus pumilus [Degrassi 1998]
- 1.55 mM for 3-O-acetyl 4-nitrophenyl beta-D-xylopyranoside (isozyme CE2B, in 0.1 M sodium phosphate buffer, pH 6.0, at 40°C); Cellvibrio japonicus [Topakas 2010]
- 1.8 mM for 4-nitrophenyl acetate (mutant enzyme H182A, at pH 5.5 and 50°C); Talaromyces pinophilus [Watanabe 2015]
- 1.87 mM for 2-isopropylcyclohex-1-en-1-yl acetate (isoenzyme Est I, pH 7.0, 35°C); Marchantia polymorpha [Shimoda 2004]
- 14 mM for Triacetin; Lactiplantibacillus plantarum [Oterholm 1972]
- 16.4 mM for 4-nitrophenyl-5-O-acetyl-alpha-L-arabinofuranoside (pH 5.5, 45°C); Aspergillus oryzae [Puchart 2007]
- 2 mM for 4-nitrophenyl-butanoate (pH 7.1, 65°C, recombinant mutant T74A); Escherichia coli [Farias 2007]
- 2.01 mM for 2-t-butylcyclohex-1-en-1-yl acetate (isoenzyme Est II, pH 7.0, 35°C); Marchantia polymorpha [Shimoda 2004]
- 2.46 mM for 4-O-acetyl 4-nitrophenyl beta-D-xylopyranoside (isozyme CE2, in 0.1 M sodium phosphate buffer, pH 6.0, at 40°C); Acetivibrio thermocellus [Topakas 2010]
- 2.54 mM for 2-t-butylcyclohex-1-en-1-yl acetate (isoenzyme Est I, pH 7.0, 35°C); Marchantia polymorpha [Shimoda 2004]
- 2.63 mM for 1-acetoxynaphthalene (pH 7.8, 45°C); Meyerozyma guilliermondii [Basaran 2000]
- 2.7 mM for Alpha-naphthyl acetate; Fibrobacter succinogenes [McDermid 1990]
- 3.28 mM for 4-nitrophenyl-2-O-acetyl-beta-D-xylopyranoside (pH 5.5, 45°C); Aspergillus oryzae [Puchart 2007]
- 3.6 mM for 2-O-acetyl-4-nitrophenyl beta-D-xylopyranoside (in 50 mM citrate-phosphate (pH 6) at 70°C); Thermotoga maritima [Levisson 2012]
- 3.76 mM for 4-nitrophenyl acetate (at pH 8.0 and 35°C); Lichtheimia corymbifera [Zhou 2014]
- 32.5 mM for p-nitrophenyl acetate (pH 7.0, 25°C, presence of benzethonium chloride); Acinetobacter sp. [Qian 2004]
- 385 mM for p-nitrophenyl acetate (pH 7.0, 25°C, absence of benzethonium chloride); Acinetobacter sp. [Qian 2004]
- 4 mM for 4-O-acetyl-4-nitrophenyl beta-D-xylopyranoside (in 50 mM citrate-phosphate (pH 6) at 70°C); Thermotoga maritima [Levisson 2012]
- 4.2 mM for 3-O-acetyl-4-nitrophenyl beta-D-xylopyranoside (in 50 mM citrate-phosphate (pH 6) at 70°C); Thermotoga maritima [Levisson 2012]
- 4.31 mM for 4-O-acetyl 4-nitrophenyl beta-D-xylopyranoside (isozyme CE2C, in 0.1 M sodium phosphate buffer, pH 6.0, at 40°C); Cellvibrio japonicus [Topakas 2010]
- 4.42 mM for 2-O-acetyl 4-nitrophenyl beta-D-xylopyranoside (isozyme CE2B, in 0.1 M sodium phosphate buffer, pH 6.0, at 40°C); Cellvibrio japonicus [Topakas 2010]
- 4.7 mM for 4-nitrophenyl acetate (mutant enzyme C16A, at pH 5.5 and 50°C); Talaromyces pinophilus [Watanabe 2015]
- 44.6 mM for 4-nitrophenyl-2-O-acetyl-alpha-L-arabinofuranoside (pH 5.5, 45°C); Aspergillus oryzae [Puchart 2007]
- 5.1 mM for 4-nitrophenyl acetate (mutant enzyme S10A, at pH 5.5 and 50°C); Talaromyces pinophilus [Watanabe 2015]
- 6.78 mM for 4-nitrophenyl-4-O-acetyl-beta-D-xylopyranoside (pH 5.5, 45°C); Aspergillus oryzae [Puchart 2007]
- 7.1 mM for 4-nitrophenyl butyrate (wild type enzyme, at pH 5.5 and 50°C); Talaromyces pinophilus [Watanabe 2015]
- 7.8 mM for Alpha-naphthyl acetate (pH 6.5); Streptomyces sp. [Chungool 2008]
- 9.1 mM for Cellulose acetate (pH 5.0, 45°C); Aspergillus niger [Altaner 2003]
- 9.44 mM for 4-nitrophenyl-3-O-acetyl-beta-D-xylopyranoside (pH 5.5, 45°C); Aspergillus oryzae [Puchart 2007]
- 90 mM for glyceryl triacetate; Aspergillus niger [Schoebel 1980]

kcat:
- 0.15 s-1 for 4-nitrophenyl-2-O-acetyl-alpha-L-arabinofuranoside (pH 5.5, 45°C); Aspergillus oryzae [Puchart 2007]
- 0.82 s-1 for 4-nitrophenyl acetate (at pH 7.0 and 39°C); Escherichia coli [Wu 2018]
- 0.91 s-1 for 4-nitrophenyl-4-O-acetyl-beta-D-xylopyranoside (pH 5.5, 45°C); Aspergillus oryzae [Puchart 2007]
- 1.77 s-1 for 4-nitrophenyl-5-O-acetyl-alpha-L-arabinofuranoside (pH 5.5, 45°C); Aspergillus oryzae [Puchart 2007]
- 1.9 s-1 for 4-nitrophenyl-3-O-acetyl-beta-D-xylopyranoside (pH 5.5, 45°C); Aspergillus oryzae [Puchart 2007]
- 113 s-1 for 4-nitrophenyl butyrate (mutant enzyme R48A, in 20 mM phosphate buffer (pH 7.1), at 30°C); Escherichia coli [Kobayashi 2010]
- 12.6 s-1 for 6-acetylmorphine (recombinant enzyme, pH 8.0); Rhodococcus sp. [Zhu 2003]
- 1331 s-1 for 4-O-acetyl 4-nitrophenyl beta-D-xylopyranoside (isozyme CE2, in 0.1 M sodium phosphate buffer, pH 6.0, at 40°C); Acetivibrio thermocellus [Topakas 2010]
- 14 s-1 for 2-isopropylcyclohex-1-en-1-yl acetate (isoenzyme Est I, pH 7.0, 35°C); Marchantia polymorpha [Shimoda 2004]
- 145 s-1 for 4-nitrophenyl-butanoate (pH 7.1, 65°C, recombinant wild-type enzyme); Escherichia coli [Farias 2007]
- 155 s-1 for 4-nitrophenyl-butanoate (pH 7.1, 65°C, recombinant mutant T74A); Escherichia coli [Farias 2007]
- 17 s-1 for 2-t-butylcyclohex-1-en-1-yl acetate (isoenzyme Est II, pH 7.0, 35°C); Marchantia polymorpha [Shimoda 2004]
- 17.4 s-1 for tributyrin (mutant enzyme R48A, in 20 mM phosphate buffer (pH 7.1), at 30°C); Escherichia coli [Kobayashi 2010]
- 17.5 s-1 for tributyrin (mutant enzyme R48S, in 20 mM phosphate buffer (pH 7.1), at 30°C); Escherichia coli [Kobayashi 2010]
- 20 s-1 for 2-benzylcyclohex-1-en-1-yl acetate (isoenzyme Est I, pH 7.0, 35°C); Marchantia polymorpha [Shimoda 2004]
- 21 s-1 for 4-nitrophenyl-butanoate (pH 7.1, 25°C, recombinant wild-type enzyme); Escherichia coli [Farias 2007]
- 21.8 s-1 for 4-nitrophenyl acetate (mutant enzyme S10A, at pH 5.5 and 50°C); Talaromyces pinophilus [Watanabe 2015]
- 2101 s-1 for 3-O-acetyl 4-nitrophenyl beta-D-xylopyranoside (isozyme CE2B, in 0.1 M sodium phosphate buffer, pH 6.0, at 40°C); Cellvibrio japonicus [Topakas 2010]
- 240 s-1 for 4-nitrophenyl butyrate (mutant enzyme L97F, in 20 mM phosphate buffer, at pH 7.1 and 30°C); Escherichia coli [Kobayashi 2012]
- 241.6 s-1 for 4-O-acetyl 4-nitrophenyl beta-D-xylopyranoside (isozyme CE2C, in 0.1 M sodium phosphate buffer, pH 6.0, at 40°C); Cellvibrio japonicus [Topakas 2010]
- 26 s-1 for 2-n-pentylcyclohex-1-en-1-yl acetate (isoenzyme Est II, pH 7.0, 35°C); Marchantia polymorpha [Shimoda 2004]
- 26.2 s-1 for 4-nitrophenyl acetate (mutant enzyme C16A, at pH 5.5 and 50°C); Talaromyces pinophilus [Watanabe 2015]
- 29 s-1 for 4-nitrophenyl butyrate (mutant enzyme R48K, in 20 mM phosphate buffer (pH 7.1), at 30°C); Escherichia coli [Kobayashi 2010]
- 29 s-1 for 4-nitrophenyl butyrate (wild type enzyme, in 20 mM phosphate buffer (pH 7.1), at 30°C); Escherichia coli [Kobayashi 2010]
- 29 s-1 for 4-nitrophenyl butyrate (wild type enzyme, in 20 mM phosphate buffer, at pH 7.1 and 30°C); Escherichia coli [Kobayashi 2012]
- 29.8 s-1 for 4-nitrophenyl butyrate (wild type enzyme, at pH 5.5 and 50°C); Talaromyces pinophilus [Watanabe 2015]
- 3 s-1 for phenyl acetate (recombinant enzyme, pH 6.4); Rhodococcus sp. [Zhu 2003]
- 3.23 s-1 for 4-nitrophenyl-2-O-acetyl-beta-D-xylopyranoside (pH 5.5, 45°C); Aspergillus oryzae [Puchart 2007]
- 3210 s-1 for 4-O-acetyl 4-nitrophenyl beta-D-xylopyranoside (isozyme CE2B, in 0.1 M sodium phosphate buffer, pH 6.0, at 40°C); Cellvibrio japonicus [Topakas 2010]
- 33 s-1 for 2-benzylcyclohex-1-en-1-yl acetate (isoenzyme Est II, pH 7.0, 35°C); Marchantia polymorpha [Shimoda 2004]
- 34.5 s-1 for 4-nitrophenyl hexanoate (pH 7.1, 65°C, recombinant wild-type enzyme); Escherichia coli [Farias 2007]
- 340 s-1 for 4-nitrophenyl butyrate (mutant enzyme L97F/L209F, in 20 mM phosphate buffer, at pH 7.1 and 30°C); Escherichia coli [Kobayashi 2012]
- 36.3 s-1 for 4-nitrophenyl acetate (mutant enzyme D179A, at pH 5.5 and 50°C); Talaromyces pinophilus [Watanabe 2015]
- 37 s-1 for 4-nitrophenyl butyrate (mutant enzyme L209F, in 20 mM phosphate buffer, at pH 7.1 and 30°C); Escherichia coli [Kobayashi 2012]
- 38.8 s-1 for 4-nitrophenyl acetate (mutant enzyme H182A, at pH 5.5 and 50°C); Talaromyces pinophilus [Watanabe 2015]
- 41.3 s-1 for 4-nitrophenyl propionate (in 50 mM citrate-phosphate (pH 6) at 70°C); Thermotoga maritima [Levisson 2012]
- 41.6 s-1 for 2-O-acetyl 4-nitrophenyl beta-D-xylopyranoside (isozyme CE2B, in 0.1 M sodium phosphate buffer, pH 6.0, at 40°C); Cellvibrio japonicus [Topakas 2010]
- 42 s-1 for 2-n-pentylcyclohex-1-en-1-yl acetate (isoenzyme Est I, pH 7.0, 35°C); Marchantia polymorpha [Shimoda 2004]
- 48.8 s-1 for 4-nitrophenyl hexanoate (pH 7.1, 65°C, recombinant mutant T74A); Escherichia coli [Farias 2007]
- 49.2 s-1 for 4-nitrophenyl acetate (wild type enzyme, at pH 5.5 and 50°C); Talaromyces pinophilus [Watanabe 2015]
- 5.5 s-1 for 4-nitrophenyl acetate (at pH 8.0 and 20°C); Pseudomonas putida [Millar 2017]
- 57.5 s-1 for 4-nitrophenyl acetate (in 50 mM citrate-phosphate (pH 6) at 70°C); Thermotoga maritima [Levisson 2012]
- 6.2 s-1 for tributyrin (wild type enzyme, in 20 mM phosphate buffer (pH 7.1), at 30°C); Escherichia coli [Kobayashi 2010]
- 6.9 s-1 for tributyrin (mutant enzyme R48K, in 20 mM phosphate buffer (pH 7.1), at 30°C); Escherichia coli [Kobayashi 2010]
- 63 s-1 for 2-ethylcyclohex-1-en-1-yl acetate (isoenzyme Est I, pH 7.0, 35°C); Marchantia polymorpha [Shimoda 2004]
- 7 s-1 for 2-t-butylcyclohex-1-en-1-yl acetate (isoenzyme Est I, pH 7.0, 35°C); Marchantia polymorpha [Shimoda 2004]
- 70.1 s-1 for 3-O-acetyl-4-nitrophenyl beta-D-xylopyranoside (in 50 mM citrate-phosphate (pH 6) at 70°C); Thermotoga maritima [Levisson 2012]
- 76.1 s-1 for 2-O-acetyl-4-nitrophenyl beta-D-xylopyranoside (in 50 mM citrate-phosphate (pH 6) at 70°C); Thermotoga maritima [Levisson 2012]
- 77 s-1 for 2-methylcyclohex-1-en-1-yl acetate (isoenzyme Est I, pH 7.0, 35°C); Marchantia polymorpha [Shimoda 2004]
- 78 s-1 for 4-nitrophenyl butyrate (mutant enzyme R48E, in 20 mM phosphate buffer (pH 7.1), at 30°C); Escherichia coli [Kobayashi 2010]
- 78.6 s-1 for 4-O-acetyl-4-nitrophenyl beta-D-xylopyranoside (in 50 mM citrate-phosphate (pH 6) at 70°C); Thermotoga maritima [Levisson 2012]
- 79 s-1 for 2-n-propylcyclohex-1-en-1-yl acetate (isoenzyme Est I, pH 7.0, 35°C); Marchantia polymorpha [Shimoda 2004]
- 86 s-1 for 4-nitrophenyl butyrate (mutant enzyme R48S, in 20 mM phosphate buffer (pH 7.1), at 30°C); Escherichia coli [Kobayashi 2010]
- 9.3 s-1 for tributyrin (mutant enzyme R48E, in 20 mM phosphate buffer (pH 7.1), at 30°C); Escherichia coli [Kobayashi 2010]
- for 4-nitrophenyl-beta-D-xylopyranoside monoacetate (initial rate ratio between 2-, 3-, and 4-O-acetyl 4-nitrophenyl-beta-D-xylopyranoside is 1:19:17.7); Trichoderma reesei [Li 2008]

kcat/KM:
- 0.057 mM-1 s-1 for 4-nitrophenyl butyrate (mutant enzyme L209F, in 20 mM phosphate buffer, at pH 7.1 and 30°C); Escherichia coli [Kobayashi 2012]
- 0.069 mM-1 s-1 for 4-nitrophenyl butyrate (mutant enzyme L97F/L209F, in 20 mM phosphate buffer, at pH 7.1 and 30°C); Escherichia coli [Kobayashi 2012]
- 0.17 mM-1 s-1 for 4-nitrophenyl butyrate (wild type enzyme, in 20 mM phosphate buffer, at pH 7.1 and 30°C); Escherichia coli [Kobayashi 2012]
- 0.26 mM-1 s-1 for 4-nitrophenyl butyrate (mutant enzyme L97F, in 20 mM phosphate buffer, at pH 7.1 and 30°C); Escherichia coli [Kobayashi 2012]
- 0.98 mM-1 s-1 for 4-nitrophenyl acetate (at pH 7.0 and 39°C); Escherichia coli [Wu 2018]
- 1356 mM-1 s-1 for 3-O-acetyl 4-nitrophenyl beta-D-xylopyranoside (isozyme CE2B, in 0.1 M sodium phosphate buffer, pH 6.0, at 40°C); Cellvibrio japonicus [Topakas 2010]
- 16.7 mM-1 s-1 for 3-O-acetyl-4-nitrophenyl beta-D-xylopyranoside (in 50 mM citrate-phosphate (pH 6) at 70°C); Thermotoga maritima [Levisson 2012]
- 19.7 mM-1 s-1 for 4-O-acetyl-4-nitrophenyl beta-D-xylopyranoside (in 50 mM citrate-phosphate (pH 6) at 70°C); Thermotoga maritima [Levisson 2012]
- 20.7 mM-1 s-1 for 4-nitrophenyl acetate (mutant enzyme H182A, at pH 5.5 and 50°C); Talaromyces pinophilus [Watanabe 2015]
- 21.1 mM-1 s-1 for 2-O-acetyl-4-nitrophenyl beta-D-xylopyranoside (in 50 mM citrate-phosphate (pH 6) at 70°C); Thermotoga maritima [Levisson 2012]
- 24.8 mM-1 s-1 for 4-nitrophenyl acetate (mutant enzyme D179A, at pH 5.5 and 50°C); Talaromyces pinophilus [Watanabe 2015]
- 2599 mM-1 s-1 for 4-O-acetyl 4-nitrophenyl beta-D-xylopyranoside (isozyme CE2B, in 0.1 M sodium phosphate buffer, pH 6.0, at 40°C); Cellvibrio japonicus [Topakas 2010]
- 301.5 mM-1 s-1 for 4-nitrophenyl propionate (in 50 mM citrate-phosphate (pH 6) at 70°C); Thermotoga maritima [Levisson 2012]
- 310.8 mM-1 s-1 for 4-nitrophenyl acetate (in 50 mM citrate-phosphate (pH 6) at 70°C); Thermotoga maritima [Levisson 2012]
- 4.1 mM-1 s-1 for 4-nitrophenyl butyrate (wild type enzyme, at pH 5.5 and 50°C); Talaromyces pinophilus [Watanabe 2015]
- 4.2 mM-1 s-1 for 4-nitrophenyl acetate (mutant enzyme S10A, at pH 5.5 and 50°C); Talaromyces pinophilus [Watanabe 2015]
- 44.7 mM-1 s-1 for 4-nitrophenyl acetate (wild type enzyme, at pH 5.5 and 50°C); Talaromyces pinophilus [Watanabe 2015]
- 5.4 mM-1 s-1 for 4-nitrophenyl acetate (mutant enzyme C16A, at pH 5.5 and 50°C); Talaromyces pinophilus [Watanabe 2015]
- 541.5 mM-1 s-1 for 4-O-acetyl 4-nitrophenyl beta-D-xylopyranoside (isozyme CE2, in 0.1 M sodium phosphate buffer, pH 6.0, at 40°C); Acetivibrio thermocellus [Topakas 2010]
- 56.08 mM-1 s-1 for 4-O-acetyl 4-nitrophenyl beta-D-xylopyranoside (isozyme CE2C, in 0.1 M sodium phosphate buffer, pH 6.0, at 40°C); Cellvibrio japonicus [Topakas 2010]
- 9.42 mM-1 s-1 for 2-O-acetyl 4-nitrophenyl beta-D-xylopyranoside (isozyme CE2B, in 0.1 M sodium phosphate buffer, pH 6.0, at 40°C); Cellvibrio japonicus [Topakas 2010]

Specific activity:
- (R)-1,2-O-isopropylidene glycol acetate, EST1, 1.0 micromol/min by activity corresponding to synthesis of 0.01 micromol p-nitrophenol/min/mg EST1; Kluyveromyces marxianus [Monti 2008]
- (R,S)-1,2-O-isopropylidene glycol acetate as substrate for EST1, 20 micromol/min by activity corresponding to synthesis of 0.01 micromol p-nitrophenol/min/mg EST1; Kluyveromyces marxianus [Monti 2008]
- (R,S)-1,2-O-isopropylidene glycol butyrate as substrate for EST1, 4.6 micromol/min by activity corresponding to synthesis of 0.01 micromol p-nitrophenol/min/mg EST1; Kluyveromyces marxianus [Monti 2008]
- (R,S)-1,2-O-isopropylidene glycol caproate as substrate for EST1, 0.7 micromol/min by activity corresponding to synthesis of 0.01 micromol p-nitrophenol/min/mg EST1; Kluyveromyces marxianus [Monti 2008]
- (S)-1,2-O-isopropylidene glycol acetate, EST1, 1.2 micromol/min by activity corresponding to synthesis of 0.01 micromol p-nitrophenol/min/mg EST1; Kluyveromyces marxianus [Monti 2008]
- extremly low activities against 4-nitrophenyl formate, butyrate, or canoate; Trichoderma reesei [Li 2008]
- isoforms with pI-values 4.2 and 5.0 are the most active ones in all samples; Cichorium intybus [Thonar 2006]
- mutant strain, 61% lower ethyl acetate-hydrolysing esterase (EAHase) activity than in wild-type strain; Wickerhamomyces anomalus [Kurita 2008]
- mutant strain, 68% lower isoamyl acetate-hydrolysing esterase (IAHase) activity than in wild-type strain; Wickerhamomyces anomalus [Kurita 2008]
- substrate specificity; Aspergillus niger [Altaner 2003]
- triacetin as substrate for EST1, 4.06 micromol/min by activity corresponding to synthesis of 0.01 micromol p-nitrophenol/min/mg EST1; Kluyveromyces marxianus [Monti 2008]
- tributyrin as substrate for EST1, 2.8 micromol/min by activity corresponding to synthesis of 0.01 micromol p-nitrophenol/min/mg EST1; Kluyveromyces marxianus [Monti 2008]
- 0.000109 µmol/min/mg (4-nitrophenyl butyrate, purified recombinant enzyme); Trichoderma reesei [Li 2008]
- 0.000213 µmol/min/mg (4-nitrophenyl formate, purified recombinant enzyme); Trichoderma reesei [Li 2008]
- 0.000225 µmol/min/mg (mutant strain, ethyl acetate-hydrolysing esterase (EAHase) activity); Wickerhamomyces anomalus [Kurita 2008]
- 0.000236 µmol/min/mg (mutant strain, isoamyl acetate-hydrolysing esterase (IAHase) activity); Wickerhamomyces anomalus [Kurita 2008]
- 0.000342 µmol/min/mg (wild-type strain, ethyl acetate-hydrolysing esterase (EAHase) activity); Wickerhamomyces anomalus [Kurita 2008]
- 0.000347 µmol/min/mg (wild-type strain, isoamyl acetate-hydrolysing esterase (IAHase) activity); Wickerhamomyces anomalus [Kurita 2008]
- 0.00507 µmol/min/mg (with 4-nitrophenyl butyrate as substrate, at pH 6.0 and 35°C); Podospora anserina [Puchart 2015]
- 0.021 µmol/min/mg; Candida bororiensis [Bucholtz 1976]
- 0.027 µmol/min/mg (purified native enzyme, substrate ragi); Eleusine coracana [Latha 2007]
- 0.061 µmol/min/mg (purified native enzyme, substrate larch wood xylan); Eleusine coracana [Latha 2007]
- 0.082 µmol/min/mg (substrate p-nitrophenyl laurate, pH 7.0, 25°C); Acinetobacter sp. [Qian 2004]
- 0.21 µmol/min/mg (4-nitrophenyl acetate, over-expression culture supernatant); Trichoderma reesei [Li 2008]
- 0.21 µmol/min/mg (recombinant enzyme, culture supernatant); Trichoderma reesei [Li 2008]
- 0.251 µmol/min/mg (substrate p-nitrophenyl acetate, pH 7.0, 25°C); Acinetobacter sp. [Qian 2004]
- 0.282 µmol/min/mg (purified native enzyme, substrate gum karaya); Eleusine coracana [Latha 2007]
- 0.297 µmol/min/mg (substrate p-nitrophenyl decanoate, pH 7.0, 25°C); Acinetobacter sp. [Qian 2004]
- 0.352 µmol/min/mg (substrate p-nitrophenyl hexanoate, pH 7.0, 25°C); Acinetobacter sp. [Qian 2004]
- 0.369 µmol/min/mg (substrate p-nitrophenyl propionate, pH 7.0, 25°C); Acinetobacter sp. [Qian 2004]
- 0.474 µmol/min/mg (substrate p-nitrophenyl butyrate, pH 7.0, 25°C); Acinetobacter sp. [Qian 2004]
- 0.52 µmol/min/mg (crude enzyme, at pH 8.0 and 35°C); Lichtheimia corymbifera [Zhou 2014]
- 0.85 µmol/min/mg (recombinant enzyme, after CM Sepharose FF column); Trichoderma reesei [Li 2008]
- 1.12 µmol/min/mg (recombinant enzyme, after DEAE FF column, 4-nitrophenyl acetate); Trichoderma reesei [Li 2008]
- 1.21 µmol/min/mg (4-nitrophenyl acetate, purified recombinant enzyme); Trichoderma reesei [Li 2008]
- 10.3 µmol/min/mg (with 4-nitrophenyl 2-O-acetyl-beta-D-xylopyranoside as substrate, at pH 6.0 and 35°C); Podospora anserina [Puchart 2015]
- 1027 µmol/min/mg (alpha-naphthyl acetate, pH 6.5); Streptomyces sp. [Chungool 2008]
- 104.85 µmol/min/mg (with 4-nitrophenyl acetate as substrate, at pH 6.0 and 35°C); Podospora anserina [Puchart 2015]
- 110.9 µmol/min/mg; Streptomyces olivochromogenes [Johnson 1988]
- 1104 µmol/min/mg; Nocardia sp. [Eubanks 1974]
- 118.1 µmol/min/mg (AXE I); Talaromyces purpureogenus [Egana 1996]
- 118.8 µmol/min/mg; Bacillus pumilus [Degrassi 1998]
- 13.3 µmol/min/mg (with 4-nitrophenyl 3-O-acetyl-beta-D-xylopyranoside as substrate, at pH 6.0 and 35°C); Podospora anserina [Puchart 2015]
- 139.8 µmol/min/mg (AXE II); Talaromyces purpureogenus [Egana 1996]
- 16050 µmol/min/mg (purified enzyme); Aspergillus niger [Altaner 2003]
- 183 µmol/min/mg (isozyme CE2, using methyl 6-O-acetyl-beta-D-glucopyranoside as substrate, pH 6.0, 40°C); Acetivibrio thermocellus, Cellvibrio japonicus [Topakas 2010]
- 2 µmol/min/mg (isozyme CE2, using methyl 2,4-O-diacetyl-beta-D-xylopyranoside as substrate, pH 6.0, 40°C); Acetivibrio thermocellus [Topakas 2010]
- 2 µmol/min/mg (isozyme CE2C, using methyl 2,4-O-diacetyl-beta-D-xylopyranoside as substrate, pH 6.0, 40°C); Cellvibrio japonicus [Topakas 2010]
- 2.37 µmol/min/mg (with 4-nitrophenyl propionate as substrate, at pH 6.0 and 35°C); Podospora anserina [Puchart 2015]
- 20.5 µmol/min/mg (4-nitrophenyl acetate, maximum velocity, purified recombinant enzyme, 30°C, pH 5.8); Trichoderma reesei [Li 2008]
- 221.9 µmol/min/mg (after 423.39fold purification, at pH 8.0 and 35°C); Lichtheimia corymbifera [Zhou 2014]
- 250 µmol/min/mg (pH 7.1, 65°C, purified recombinant wild-type enzyme); Escherichia coli [Farias 2007]
- 270 µmol/min/mg (pH 7.1, 65°C, purified recombinant mutant T74A); Escherichia coli [Farias 2007]
- 2933 µmol/min/mg; Fibrobacter succinogenes [McDermid 1990]
- 3 µmol/min/mg (isozyme CE2C, using 6-O-acetyl-D-mannopyranose as substrate, pH 6.0, 40°C); Cellvibrio japonicus [Topakas 2010]
- 3 µmol/min/mg (isozyme CE2C, using methyl 3,4-O-diacetyl-beta-D-xylopyranoside as substrate, pH 6.0, 40°C); Cellvibrio japonicus [Topakas 2010]
- 3.38 µmol/min/mg (purified native enzyme, substrate alpha-naphthyl acetate); Eleusine coracana [Latha 2007]
- 31 µmol/min/mg; Aspergillus niger [Kormelink 1993]
- 324 µmol/min/mg ((R,S)-1,2-O-isopropylidene glycol acetate, EST1, after preparative electrophoresis); Kluyveromyces marxianus [Monti 2008]
- 328 µmol/min/mg (isozyme CE2B, using methyl 6-O-acetyl-beta-D-glucopyranoside as substrate, pH 6.0, 40°C); Cellvibrio japonicus [Topakas 2010]
- 333 µmol/min/mg (wild-type, using 4-nitrophenyl acetate as substrate); Bacillus subtilis [Bartsch 2008]
- 35 µmol/min/mg (isozyme CE2, using 6-O-acetyl-D-mannopyranose as substrate, pH 6.0, 40°C); Acetivibrio thermocellus [Topakas 2010]
- 376 µmol/min/mg; Bos taurus [Arav 1987]
- 395 µmol/min/mg (isozyme CE2B, using 6-O-acetyl-D-mannopyranose as substrate, pH 6.0, 40°C); Cellvibrio japonicus [Topakas 2010]
- 4 µmol/min/mg (isozyme CE2B, using methyl 3,4-O-diacetyl-beta-D-xylopyranoside as substrate, pH 6.0, 40°C); Cellvibrio japonicus [Topakas 2010]
- 4.44 µmol/min/mg (purified native enzyme, substrate wheat); Eleusine coracana [Latha 2007]
- 46.5 µmol/min/mg (mutant E188W/M193C, using 4-nitrophenyl acetate as substrate); Bacillus subtilis [Bartsch 2008]
- 5 µmol/min/mg; Aspergillus niger [Schoebel 1980]
- 5 µmol/min/mg (isozyme CE2B, using methyl 2,4-O-diacetyl-beta-D-xylopyranoside as substrate, pH 6.0, 40°C); Cellvibrio japonicus [Topakas 2010]
- 5.39 µmol/min/mg (purified native enzyme, substrate 4-nitrophenyl acetate); Eleusine coracana [Latha 2007]
- 5.64 µmol/min/mg (with 4-nitrophenyl 4-O-acetyl-beta-D-xylopyranoside as substrate, at pH 6.0 and 35°C); Podospora anserina [Puchart 2015]
- 60 µmol/min/mg (isozyme CE2C, using methyl 6-O-acetyl-beta-D-glucopyranoside as substrate, pH 6.0, 40°C); Cellvibrio japonicus [Topakas 2010]
- 7.87 µmol/min/mg; Lactiplantibacillus plantarum [Oterholm 1972]
- 71 µmol/min/mg (p-nitrophenyl acetate, pH 6.5); Streptomyces sp. [Chungool 2008]
- 71.4 µmol/min/mg (purified enzyme); Meyerozyma guilliermondii [Basaran 2000]
- 715 µmol/min/mg; Streptomyces lividans [Dupont 1996]
- 8 µmol/min/mg (isozyme CE2, using methyl 3,4-O-diacetyl-beta-D-xylopyranoside as substrate, pH 6.0, 40°C); Acetivibrio thermocellus [Topakas 2010]
- 9.63 µmol/min/mg (p-nitrophenyl acetate, after hydroxyapatite chromatography, pH 6.5); Streptomyces sp. [Chungool 2008]

Enzyme: EC 3.1.1.6: acetylesterase.

References:
[Egana 1996] Egana, L.; Gutierrez, R.; Caputo, V.; Peirano, A.; Steiner, J.; Eyzaguirre, J. Purification and characterization of two acetyl xylan esterases from Penicillium purpurogenum (1996), Biotechnol. Appl. Biochem., 24, 33-39.
[Kormelink 1993] Kormelink, F.J.M.; Lefebvre, B.; Strozyk, F.; Voragen, A.G.J. Purification and characterization of an acetyl xylan esterase from Aspergillus niger (1993), J. Biotechnol., 27, 267-282.
[Degrassi 1998] Degrassi, G.; Okeke, B.C.; Bruschi, C.V.; Venturi, V. Purification and characterization of an acetyl xylan esterase from Bacillus pumilus (1998), Appl. Environ. Microbiol., 64, 789-792.
[McDermid 1990] McDermid, K.P.; Forsberg, C.W.; MacKenzie, C.R. Purification and properties of an acetylxylan esterase from Fibrobacter succinogenes S85 (1990), Appl. Environ. Microbiol., 56, 3805-3810.
[Lee 1987] Lee, H.; To, R.J.B.; Latta, R.K.; Biely, P.; Schneider, H. Some properties of extracellular acetylxylan esterase produced by the yeast Rhodotorula mucilaginosa (1987), Appl. Environ. Microbiol., 53, 2831-2834.
[Johnson 1988] Johnson, K.G.; Fontana, J.D.; MacKenzie, C.R. Measurement of acetylxylan esterase in Streptomyces (1988), Methods Enzymol., 160, 551-560.
[Arav 1987] Arav, R.; Rimon, S. Purification and characterization of acetyl esterase from bull testes (1987), Biochim. Biophys. Acta, 916, 313-320.
[Schoebel 1980] Schoebel, B.; Pollmann, W. Isolierung und Charakterisierung einer Acetylester-Hydrolase aus Aspergillus niger (1980), Z. Naturforsch. C, 35, 696-698.
[Steiger 1980] Steiger, R.F.; Opperdoes, F.R.; Bontemps, J. Subcellular fractionation of Trypanosoma brucei bloodstream forms with special reference to hydrolases (1980), Eur. J. Biochem., 105, 163-175.
[Bucholtz 1976] Bucholtz, M.L.; Light, R.J. Hydrolysis of 13-sophorosyloxydocosanoic acid esters by acetyl- and carboxylesterases isolated from Candida bororiensis (1976), J. Biol. Chem., 251, 431-437.
[Eubanks 1974] Eubanks, E.F.; Forney, F.W.; Larson, A.D. Purification and characterization of the nocardial acetylesterase involved in 2-butanone degradation (1974), J. Bacteriol., 120, 1133-1143.
[Oterholm 1972] Oterholm, A.; Witter, L.D.; Ordal, Z.J. Purification and properties of an acetyl ester hydrolase (acetylesterase) from Lactobacillus plantarum (1972), J. Dairy Sci., 55, 8-13.
[Dupont 1996] Dupont, C.; Daigneault, N.; Shareck, F.; Morosoli, R.; Kluepfel, D. Purification and characterization of an acetyl xylan esterase produced by Streptomyces lividans (1996), Biochem. J., 319, 881-886.
[Blum 1999] Blum, D.L.; Li, X.L.; Chen, H.; Ljungdahl, L.G. Characterization of an acetyl xylan esterase from the anaerobic fungus Orpinomyces sp. strain PC-2 (1999), Appl. Environ. Microbiol., 65, 3990-3995.
[Linden 1994] Linden, J.; Samara, M.; Decker, S.; Johnson, E.; Boyer, M.; Pecs, M.; Adney, W.; Himmel, M. Purification and characterization of an acetyl esterase from Aspergillus niger (1994), Appl. Biochem. Biotechnol., 45, 383-393.
[Altaner 2003] Altaner, C.; Saake, B.; Puls, J. Specificity of an Aspergillus niger esterase deacetylating cellulose acetate (2003), Cellulose, 10, 85-95.
[Zhu 2003] Zhu, X.; Larsen, N.A.; Basran, A.; Bruce, N.C.; Wilson, I.A. Observation of an arsenic adduct in an acetyl esterase crystal structure (2003), J. Biol. Chem., 278, 2008-2014.
[Basaran 2000] Basaran, P.; Hang, Y.D. Purification and characterization of acetyl esterase from Candida guilliermondii (2000), Lett. Appl. Microbiol., 30, 167-171.
[Thonar 2006] Thonar, C.; Liners, F.; Van Cutsem, P. Polymorphism and modulation of cell wall esterase enzyme activities in the chicory root during the growing season (2006), J. Exp. Bot., 57, 81-89.
[Qian 2004] Qian, J.H.; Xu, J.H. Catalytic performance of a highly enantioselective (R)-ester hydrolase from a new isolate Acinetobacter sp. CGMCC 0789 (2004), J. Mol. Catal. B, 27, 227-232.
[Shimoda 2004] Shimoda, K.; Kubota, N.; Hirata, T.; Kawano, T. Asymmetric transformation of enol acetates with esterases from Marchantia polymorpha (2004), J. Mol. Catal. B, 29, 123-127.
[Latha 2007] Latha, G.M.; Muralikrishna, G. Purification and partial characterization of acetic acid esterase from malted finger millet (Eleusine coracana, Indaf-15) (2007), J. Agric. Food Chem., 55, 895-902.
[Puchart 2007] Puchart, V.; Vrsanska, M.; Mastihubova, M.; Topakas, E.; Vafiadi, C.; Faulds, C.B.; Tenkanen, M.; Christakopoulos, P.; Biely, P. Substrate and positional specificity of feruloyl esterases for monoferuloylated and monoacetylated 4-nitrophenyl glycosides (2007), J. Biotechnol., 127, 235-243.
[Farias 2007] Farias, T.; Mandrich, L.; Rossi, M.; Manco, G. Biochemical and thermostability features of acetyl esterase Aes from Escherichia coli (2007), Protein Pept. Lett., 14, 165-169.
[Bartsch 2008] Bartsch, S.; Kourist, R.; Bornscheuer, U.T. Complete inversion of enantioselectivity towards acetylated tertiary alcohols by a double mutant of a Bacillus subtilis esterase (2008), Angew. Chem. Int. Ed. Engl., 47, 1508-1511.
[Li 2008] Li, X.L.; Skory, C.D.; Cotta, M.A.; Puchart, V.; Biely, P. Novel family of carbohydrate esterases, based on identification of the Hypocrea jecorina acetyl esterase gene (2008), Appl. Environ. Microbiol., 74, 7482-7489.
[Kurita 2008] Kurita, O. Increase of acetate ester-hydrolyzing esterase activity in mixed cultures of Saccharomyces cerevisiae and Pichia anomala (2008), J. Appl. Microbiol., 104, 1051-1058.
[Monti 2008] Monti, D.; Ferrandi, E.E.; Righi, M.; Romano, D.; Molinari, F. Purification and characterization of the enantioselective esterase from Kluyveromyces marxianus CBS 1553 (2008), J. Biotechnol., 133, 65-72.
[Chungool 2008] Chungool, W.; Thongkam, W.; Raweesri, P.; Thamchaipenet, A.; Pinphanichakarn, P. Production, purification, and characterization of acetyl esterase from Streptomyces sp. PC22 and its action in cooperation with xylanolytic enzymes on xylan degradation (2008), World J. Microbiol. Biotechnol., 24, 549-556.
[Topakas 2010] Topakas, E.; Kyriakopoulos, S.; Biely, P.; Hirsch, J.; Vafiadi, C.; Christakopoulos, P. Carbohydrate esterases of family 2 are 6-O-deacetylases (2010), FEBS Lett., 584, 543-548.
[Kobayashi 2010] Kobayashi, R.; Hirano, N.; Kanaya, S.; Saito, I.; Haruki, M. Enhancement of the enzymatic activity of Escherichia coli acetyl esterase by random mutagenesis (2010), J. Mol. Catal. B, 67, 155-161.
[Kobayashi 2012] Kobayashi, R.; Hirano, N.; Kanaya, S.; Haruki, M. Enhancement of the enzymatic activity of Escherichia coli acetyl esterase by a double mutation obtained by random mutagenesis (2012), Biosci. Biotechnol. Biochem., 76, 2082-2088.
[Zhou 2014] Zhou, W.; Liu, X.; Ye, L.; Feng, M.; Zhou, P.; Shi, X. The biotransformation of astragalosides by a novel acetyl esterase from Absidia corymbifera AS2 (2014), Process Biochem., 49, 1464-1471.
[Levisson 2012] Levisson, M.; Han, G.W.; Deller, M.C.; Xu, Q.; Biely, P.; Hendriks, S.; Ten Eyck, L.F.; Flensburg, C.; Roversi, P.; Miller, M.D.; McMullan, D.; von Delft, F.; Kreusch, A.; Deacon, A.M.; van der Oost, J.; Lesley, S.A.; Elsliger, M.A.; Kengen, S.W.; Wilson, I.A. Functional and structural characterization of a thermostable acetyl esterase from Thermotoga maritima (2012), Proteins, 80, 1545-1559.
[Puchart 2015] Puchart, V.; Berrin, J.G.; Haon, M.; Biely, P. A unique CE16 acetyl esterase from Podospora anserina active on polymeric xylan (2015), Appl. Microbiol. Biotechnol., 99, 10515-10526 .
[Millar 2017] Millar, R.; Rahmanpour, R.; Yuan, E.W.J.; White, C.; Bugg, T.D.H. Esterase EstK from Pseudomonas putida mt-2 An enantioselective acetylesterase with activity for deacetylation of xylan and poly(vinylacetate) (2017), Biotechnol. Appl. Biochem., 64, 803-809 .
[Watanabe 2015] Watanabe, M.; Fukada, H.; Inoue, H.; Ishikawa, K. Crystal structure of an acetylesterase from Talaromyces cellulolyticus and the importance of a disulfide bond near the active site (2015), FEBS Lett., 589, 1200-1206 .
[Wu 2018] Wu, Z.; Chen, J.; Zhang, Z.; Ma, L.; Xu, T.; Yu, H.; Zhang, Q.; Chen, Y. Overexpression of Escherichia coli acetyl esterase using a strategy of multi-copy promoters (2018), Waste Biomass Valor., 9, 561-570 .